2-mononitroglycerol (cpd24342) in ModelSEED biochemistry

formula C3H7NO5, charge 0, mass 137.0; SMILES O=[N+]([O-])OC(CO)CO; InChIKey QYZBMMOLPVKAPU-UHFFFAOYSA-N

Synonyms: 2-nitrooxy-propane-1,3-diol

MetaCyc CPD-146

Formed in:
- NADPH + 3 H+ + 2 1,2,3-propanetriol 1,2-dinitrate => NADP + 2 Nitrite + 2-mononitroglycerol + 1-mononitroglycerin (rxn20681, EC 1.7.3.-)
- H+ + 1,2,3-propanetriol 1,2-dinitrate + NADH-P-OR-NOP <=> Nitrite + 2-mononitroglycerol + NAD-P-OR-NOP (rxn48161)
Consumed in:
- H+ + 2-mononitroglycerol + NADH-P-OR-NOP <=> Nitrite + Glycerol + NAD-P-OR-NOP (rxn43111)